# FAD-dependent oxidoreductase (pauB1, PA0534)

Organism: Pseudomonas aeruginosa PAO1
General function: polyamine catabolic process, oxidation-reduction process
Specific function: oxidoreductase activity

## Gene Ontology
Function: oxidoreductase activity
Process: polyamine catabolic process; oxidation-reduction process